# LARP7
Type: protein
Organism: Homo sapiens
Identifier: Q4G0J3
Protein name: La-related protein 7

Curated causal relations that act on it:
ATM (Serine-protein kinase ATM) destabilizes LARP7 by phosphorylation at Thr440 (ANREECRtQEKVNAT).
  Evidence (PMID 32726637): Altogether, the results suggest that ATM-mediated T440 phosphorylation enhances LARP7-BARD1 interaction and facilitates BRCA1/BARD1-mediated LARP7 ubiquitination and degradation.

BRCA1-BARD1 complex (complex: BRCA1, BARD1) destabilizes LARP7 by ubiquitination.
  Evidence (PMID 32726637): Here, we demonstrate that upon genotoxic stress, BRCA1 together with BARD1 catalyzes the K48 polyubiquitination on LARP7, a 7SK RNA binding protein known to control RNAPII pausing, and thereby degrades it through the 26S ubiquitin-proteasome pathway.